Data on one enzyme class from the literature (BRENDA) (part 1 of 2)

Wilson, R.A.; Calvo, A.M.; Chang, P.K.; Keller, N.P. Characterization of the Aspergillus parasiticus DELTA12-desaturase gene: A role for lipid metabolism in the Aspergillus-seed interaction (2004), Microbiology, 150, 2881-2888.
Organisms: Aspergillus parasiticus
Natural substrates and products: oleic acid + ? -> linoleic acid + ? (DELTA12-desaturase mutant shows delayed spore germination, a twofold reduction in growth, a reduced level of conidiation and complete loss of sclerotial development, compared with the wild-type enzyme)
Substrates and products: oleic acid + reduced acceptor + O2 -> linoleic acid + acceptor + H2O
Source tissue: seed

Peyou-Ndi, M.M.; Watts, J.L.; Browse, J. Identification and characterization of an animal DELTA12 fatty acid desaturase gene by heterologous expression in Saccharomyces cerevisiae (2000), Arch. Biochem. Biophys., 376, 399-408.
Organisms: Caenorhabditis elegans
Cloning: expression in Saccharomyces cerevisiae

Borgeson, C.E.; De Renobales, M.; Blomquist, G.J. Characterization of the DELTA12 desaturase in the American cockroach, Periplaneta americana: the nature of the substrate (1990), Biochim. Biophys. Acta, 1047, 135-140.
Organisms: Periplaneta americana
Natural substrates and products: oleoyl-CoA + reduced acceptor + O2 -> octadec-9,11-dienoyl-CoA + acceptor + 2 H2O (the DELTA12 desaturase provides the key step for the cockroach to become nutritionally independent of dietary lipid and to synthesize eicosanoids de novo)
Substrates and products: oleoyl-CoA + reduced acceptor + O2 -> octadec-9,11-dienoyl-CoA + acceptor + 2 H2O
Localisation: microsome
Source tissue: epidermis (low activity); fat body (most of the activity); no activity in thorax and gut tissue

Jurenka, R.A. Biosynthetic pathway for producing the sex pheromone component (Z,E)-9,12-tetradecadienyl acetate in moths involves a DELTA12 desaturase (1997), Cell. Mol. Life Sci., 53, 501-505.
Organisms: Cadra cautella
Natural substrates and products: (Z)-9-tetradecenoic acid + ? -> tetradec-9,12-dienoic acid (biosynthetic pathway for producing the sex pheromone component (Z,E)-9,12-tetradecadienyl acetate in moths involves a DELTA12 desaturase)
Substrates and products: (Z)-9-tetradecenoic acid + ? -> tetradec-9,12-dienoic acid

Sakuradani, E.; Kobayashi, M.; Ashikari, T.; Shimizu, S. Identification of DELTA12-fatty acid desaturase from arachidonic acid-producing Mortierella fungus by heterologous expression in the yeast Saccharomyces cerevisiae and the fungus Aspergillus oryzae (1999), Eur. J. Biochem., 261, 812-820.
Organisms: Mortierella alpina, Mortierella alpina 1S-4
Cloning: heterologous expression in Saccharomyces cerevisiae and Aspergillus oryzae [Mortierella alpina]

Borgeson, C.E.; Blomquist, G.J. Subcellular location of the DELTA12-desaturase rules out bacteriocyte contribution to linoleate biosynthesis in the house cricket and the American cockroach (1993), Insect Biochem. Mol. Biol., 23, 297-302.
Organisms: Acheta domesticus, Periplaneta americana
Localisation: endoplasmic reticulum [Periplaneta americana, Acheta domesticus]

Avery, S.V.; Lloyd, D.; Harwood, J.L. Changes in membrane fatty acid composition and DELTA12-desaturase activity during growth of Acanthamoeba castellanii in batch culture (1994), J. Eukaryot. Microbiol., 41, 396-401.
Organisms: Acanthamoeba castellanii
Natural substrates and products: the main transition in fatty acid metabolism of Acanthamoeba castellanii during batch growth appears to be primarily related to a rapid decline in DELTA12-desaturase activity after 24 h. The resultant large growth-dependent changes in the degree of fatty acid unsaturation would be expected to affect the physical state and/or fluidity of membranes, and may be related to many of the distinctive physiological and biochemical characteristics displayed by Acanthamoeba castellanii in different stages of batch growth
Localisation: microsome (greatest in microsomal membranes isolated from early-exponential to mid-exponential phase cells, declines by approximately 50% as cultures progress towards stationary phase)
Source tissue: cell culture

Nugier-Chauvin, C.; Fauconnot, L.; Daligault, F.; Patin, H. Enantioselective oxidation of thiafatty acids by an algal DELTA12-desaturase (2001), J. Mol. Catal. B, 11, 1007-1012.
Organisms: Chlorella vulgaris

Lomascolo, A.; Dubreucq, E.; Galzy, P. Study of the DELTA12-desaturase system of Lipomyces starkeyi (1996), Lipids, 31, 253-259.
Organisms: Lipomyces starkeyi, Lipomyces starkeyi CBS 1807
Substrates and products: the DELTA12-desaturase enzymatic complex shows a preference towards oleoyl-CoA versus elaidoyl-CoA. Study of substrate specificity of the DELTA12 desaturase system is difficult due to the involvement of numerous enzymes. At least two activities are involved: in a first step, acyl CoA synthetase catalyzes the formation of oleoyl-CoA from olic acid and CoA, then oleoyl-CoA is desaturated into linoleoyl-CoA. No desaturation occurs when CoA is absent in the reaction medium [Lipomyces starkeyi, Lipomyces starkeyi CBS 1807]
Metals and ions: Mg2+ (activation, DELTA12-desaturase system, enzymatic complex) [Lipomyces starkeyi]; Mn2+ (activation, DELTA12-desaturase system, enzymatic complex) [Lipomyces starkeyi]; Zn2+ (activation, DELTA12-desaturase system, enzymatic complex) [Lipomyces starkeyi]
Inhibitors (-): EDTA (DELTA12-desaturase system, enzymatic complex) [Lipomyces starkeyi]; Hg2+ (DELTA12-desaturase system, enzymatic complex) [Lipomyces starkeyi]; Iodine (DELTA12-desaturase system, enzymatic complex) [Lipomyces starkeyi]; iodoacetic acid (DELTA12-desaturase system, enzymatic complex) [Lipomyces starkeyi]; N-bromosuccinimide (DELTA12-desaturase system, enzymatic complex) [Lipomyces starkeyi]; N-ethyl-5-phenylisoxazolium 3'-sulfonate (DELTA12-desaturase system, enzymatic complex) [Lipomyces starkeyi]; NEM (DELTA12-desaturase system, enzymatic complex) [Lipomyces starkeyi]; trifluoroacetic acid (DELTA12-desaturase system, enzymatic complex) [Lipomyces starkeyi]
Localisation: microsome (localization of the DELTA12-desaturase system) [Lipomyces starkeyi]
pH optimum: 7-8 (DELTA12-desaturase system, enzymatic complex) [Lipomyces starkeyi]
Temperature optimum: 40 °C (DELTA12-desaturase system, enzymatic complex) [Lipomyces starkeyi]

Avery, S.V.; Rutter, A.J.; Harwood, J.L.; Lloyd, D. Oxygen-dependent low-temperature DELTA12 (n6)-desaturase induction and alteration of fatty acid composition in Acanthamoeba castellanii (1996), Microbiology, 142, 2213-2221.
Organisms: Acanthamoeba castellanii
Natural substrates and products: oxygen availability alone can regulate de novo DELTA12-desaturase synthesis in Acanthamoeba castellanii and oxygen can limit the activity of preexisting DELTA12-desaturase
Localisation: microsome (enzyme activity is increased by up to 10fold during aeration of cultures)

Sakamoto, T.; Bryant, D.A. Synergistic effect of high-light and low temperature on cell growth of the DELTA12 fatty acid desaturase mutant in Synechococcus sp. PCC 7002 (2002), Photosynth. Res., 72, 231-242.
Organisms: Synechococcus sp. PCC 7002
Natural substrates and products: synergistic effect of high-light and low temperature on cell growth of the DELTA12 fatty acid desaturase mutant

Galle, A.M.; Oursel, A.; Joseph, M.; Kader, J.C. Solubilization of membrane bound DELTA12- and DELTA6-fatty acid desaturases from borage seeds (1997), Phytochemistry, 45, 1587-1590.
Organisms: Borago officinalis
Localisation: membrane (bound to, solubilization of membrane bound enzyme); microsome
Source tissue: seed

Domergue, F.; Spiekermann, P.; Lerchl, J.; Beckmann, C.; Kilian, O.; Kroth, P.G.; Boland, W.; Zahringer, U.; Heinz, E. New insight into Phaeodactylum tricornutum fatty acid metabolism. Cloning and functional characterization of plastidial and microsomal DELTA12-fatty acid desaturases (2003), Plant Physiol., 131, 1648-1660.
Organisms: Phaeodactylum tricornutum
Natural substrates and products: cis-9-octadecenoic acid + reduced acceptor + O2 -> cis,cis-9,12-octadecadienoic acid + acceptor + 2 H2O (PtFAD2 is involved in the biosynthesis of eicosapentaenoic acid); PtFAD6 is involved in the biosynthesis of hexadecantrienic acid
Substrates and products: cis-7-hexadecenoic acid + reduced acceptor + O2 -> cis,cis-7,10-hexadecadienoic acid + acceptor + H2O (5.2% desaturation); cis-9-heptadecenoic acid + reduced acceptor + O2 -> cis,cis-9,12-heptadecadienoic acid + acceptor + H2O (22.3% desaturation); cis-9-hexadecenoic acid + reduced acceptor + O2 -> cis,cis-9,12-hexadecadienoic acid + acceptor + H2O (14.7% desaturation); cis-9-hexadecenoic acid + reduced acceptor + O2 -> cis,cis-9,12-hexadecadienoic acid + acceptor + H2O (70.3% desaturation); cis-9-icosenoic acid + reduced acceptor + O2 -> cis,cis-11,14-icosadienoic acid + acceptor + H2O (4.1% desaturation); cis-9-octadecenoic acid + reduced acceptor + O2 -> cis,cis-9,12-octadecadienoic acid + acceptor + 2 H2O (20.6% desaturation); cis-9-octadecenoic acid + reduced acceptor + O2 -> cis,cis-9,12-octadecadienoic acid + acceptor + 2 H2O (cis-9-octadecenoic acid is the most efficient substrate for PtFAD2, 50.3% desaturation); no activity with cis-13-docosenoic acid
Localisation: microsome (PtFAD2); plastid (PtFAD6)
Cloning: heterologous expression in yeast Saccharomyces cerevisiae and Synechococcus

Saeki, K.; Matsumoto, K.; Kinoshita, M.; Suzuki, I.; Tasaka, Y.; Kano, K.; Taguchi, Y.; Mikami, K.; Hirabayashi, M.; Kashiwazaki, N.; Hosoi, Y.; Murata, N.; Iritani, A. Functional expression of a DELTA12 fatty acid desaturase gene from spinach in transgenic pigs (2004), Proc. Natl. Acad. Sci. USA, 101, 6361-6366.
Organisms: Spinacia oleracea
Cloning: functional expression of a DELTA12 fatty acid desaturase gene from Spinacia oleracea in transgenic Sus scrofa. Levels of linoleic acid (18:2n-6) in adipocytes that have differentiated in vitro from cells derived from the transgenic pigs are about 10times higher than those from wild-type pigs. In addition, the white adipose tissue of transgenic pigs contained about 20% more linoleic acid (18:2n-6) than that of wild-type pigs
Application: nutrition (after functional expression of a DELTA12 fatty acid desaturase gene from Spinacia oleracea in transgenic Sus scrofa levels of linoleic acid (18:2n-6) in adipocytes that have differentiated in vitro from cells derived from the transgenic pigs are about 10 times higher than those from wild-type pigs. In addition, the white adipose tissue of transgenic pigs contained about 20% more linoleic acid (18:2n-6) than that of wild-type pigs. These results demonstrate the functional expression of a plant gene for a fatty acid desaturase in mammals, opening up the possibility of modifying the fatty acid composition of products from domestic animals by transgenic technology, using plant genes for fatty acid desaturases)

Fofana, B.; Cloutier, S.; Duguid, S.; Ching, J.; Rampitsch, C. Gene expression of stearoyl-ACP desaturase and delta12 fatty acid desaturase 2 is modulated during seed development of flax (Linum usitatissimum) (2006), Lipids, 41, 705-712.
Organisms: Linum usitatissimum
Natural substrates and products: oleic acid + ? -> linoleic acid + ?
Source tissue: high expression level in bolls between 12 and 16 days after anthesis

Zhang, S.; Sakuradani, E.; Ito, K.; Shimizu, S. Identification of a novel bifunctional DELTA12/DELTA15 fatty acid desaturase from a basidiomycete, Coprinus cinereus TD#822-2 (2007), FEBS Lett., 581, 315-319.
Organisms: Coprinopsis cinerea, Coprinopsis cinerea TD#822-2, Coprinopsis cinerea TD822-2
Natural substrates and products: oleic acid + ? -> linoleic acid + ? [Coprinopsis cinerea, Coprinopsis cinerea TD#822-2, Coprinopsis cinerea TD822-2]
Substrates and products: the enzyme is a bifunctional fatty acid desaturase with both high DELTA12 desaturase activity and unusual DELTA15 desaturase activities [Coprinopsis cinerea, Coprinopsis cinerea TD#822-2, Coprinopsis cinerea TD822-2]
Variants: a recombinant Saccharomyces cerevisiae strain EH1315 expressing gene Cop-odeA accumulates four additional fatty acids identified as 9,12-hexadecadienoic acid, 9,12,15-hexadecatrienoic acid, linoleic acid, and alinolenic acid, which comprised 8.8%, 1.0%, 29.0%, and 0.6% of the total fatty acids, respectively, overview [Coprinopsis cinerea]
Cloning: expressed in Saccharomyces cerevisiae EH1315, 7.9% oleic acid and 29% linoleic acid in yeast expressing DELTA12 desaturase compared with 37% oleic acid and no detectable linoleic acid in control yeast, fatty acid composition analyzed by gas-liquid chromatography [Coprinopsis cinerea]; gene Cop-odeA, DNA and amino acid sequence determination and analysis, functional expression in Saccharomyces cerevisiae strain EH1315 [Coprinopsis cinerea]

Sakai, H.; Kajiwara, S. Cloning and functional characterization of a DELTA12 fatty acid desaturase gene from the basidiomycete Lentinula edodes (2005), Mol. Genet. Genomics, 273, 336-341.
Organisms: Lentinula edodes
Natural substrates and products: oleic acid + ? -> linoleic acid + ? (expression in Saccharomyces cerevisiae leads to endogenous production of linoleic acid)
Specific activity: the proportion of linoleic acid in the total fatty acids produced by transformed Saccharomyces cerevisiae increases from 1.1 mol% when grown at 30°C to 2.9 mol% when grown at 15°C
Source tissue: fruit body (4.2fold increase in mRNA level in mature fruiting bodies compared to mycelium); mycelium (3.5fold increase in mRNA level in fruiting body primordia and 4.2fold increase in mRNA level in mature fruiting bodies compared to mycelium); primordium (3.5fold increase in mRNA level in fruiting body primordia compared to mycelium)
Cloning: expression in Saccharomyces cerevisiae leads to endogenous production of linoleic acid, the proportion of linoleic acid in the total fatty acids produced by transformed Saccharomyces cerevisiae increases from 1.1 mol% when grown at 30°C to 2.9 mol% when grown at 15°C

Damude, H.G.; Zhang, H.; Farrall, L.; Ripp, K.G.; Tomb, J.F.; Hollerbach, D.; Yadav, N.S. Identification of bifunctional delta12/omega3 fatty acid desaturases for improving the ratio of omega3 to omega6 fatty acids in microbes and plants (2006), Proc. Natl. Acad. Sci. USA, 103, 9446-9451.
Organisms: Fusarium verticillioides
Natural substrates and products: oleic acid + ? -> linoleic acid + ? (linoleic acid was detectable when expressing Fm2 in DELTA12 desaturase knockout Yarrowia lipolytica)
Cloning: expressed in wild-type Yarrowia lipolytica and its DELTA12 desaturase knockout mutant, 62.6 weight percent of total fatty acid was linoleic acid produced in the mutant

Li, M.C.; Li, H.; Wei, D.S.; Xing, L.J. Cloning and molecular characterization of DELTA12-fatty acid desaturase gene from Mortierella isabellina (2006), World J. Gastroenterol., 12, 3373-3379.
Organisms: Umbelopsis isabellina
Substrates and products: oleic acid + reduced acceptor + O2 -> linoleic acid + acceptor + H2O
Specific activity: optimal condition for expressing DELTA12-fatty acid desaturase in Saccharomyces cerevisiae is 3% galactose induction for 24 h at 15°C
Molecular weight: 43000 Da (SDS-PAGE of cell membranes of transformed Escherichia coli)
Cloning: expression of DELTA12-fatty acid desaturase genes in Escherichia coli strain BL21 and Saccharomyces cerevisiae strain IN-VSc1 leads to production of an active enzyme which converts 17.876% and 17.604% of oleic acid to linoleic acid, GC-MS detection in vitro and in vivo

Kainou, K.; Kamisaka, Y.; Kimura, K.; Uemura, H. Isolation of DELTA12 and omega3-fatty acid desaturase genes from the yeast Kluyveromyces lactis and their heterologous expression to produce linoleic and alpha-linolenic acids in Saccharomyces cerevisiae (2006), Yeast, 23, 605-612.
Organisms: Kluyveromyces lactis, Kluyveromyces lactis NK1
Natural substrates and products: oleic acid + ? -> linoleic acid + ? [Kluyveromyces lactis, Kluyveromyces lactis NK1]
Cloning: expression in Saccharomyces cerevisiae strain YHU3046-4A results in endogenous production of linoleic acid, increasement in production of linoleic acid from 0.66 to 1.19 microg/mg dry cell weight when 0.5 microM oleic acid as a substrate was exogenously added [Kluyveromyces lactis]

Cipak, A.; Jaganjac, M.; Tehlivets, O.; Kohlwein, S.D.; Zarkovic, N. Adaptation to oxidative stress induced by polyunsaturated fatty acids in yeast (2008), Biochim. Biophys. Acta, 1781, 283-287.
Organisms: Hevea brasiliensis
Variants: a transgenic Saccharomyces cerevisiae strain BYdesa, expressing the enzyme from Helvea brasiliensis, produces up to 15% polyunsaturated fatty acids, mostly 9Z,12Z-C18:2, linoleic acid, but also 9Z,12Z-C16:2 fatty acid under inducing conditions, production of 4-hydroxy-2-nonenal, one of the major end products of n-6 polyunsaturated fatty acid peroxidation. Desaturase expression causes adaptation to oxidative stress but not to hyperosmotic stress, phenotype, overview
Cloning: expression in Saccharomyces cerevisiae strain BYdesa

Niu, B.; Ye, H.; Xu, Y.; Wang, S.; Chen, P.; Peng, S.; Ou, Y.; Tang, L.; Chen, F. Cloning and characterization of a novel DELTA12-fatty acid desaturase gene from the tree Sapium sebiferum (2007), Biotechnol. Lett., 29, 959-964.
Organisms: Triadica sebifera
Substrates and products: gene Ssd12 encodes a DELTA12-FAD, which can convert 16:1 and 18:1 into 16:2 and 18:2 fatty acids, substrate specificity, overview
Source tissue: seed (composition of major fatty acids in Sapium sebiferum seeds, overview)
Cloning: gene Ssd12, DNA and amino acid sequence determination and analysis, two genomic copies, expression in Saccharomyces cerevisiae

Hoffmann, M.; Hornung, E.; Busch, S.; Kassner, N.; Ternes, P.; Braus, G.H.; Feussner, I. A small membrane-peripheral region close to the active center determines regioselectivity of membrane-bound fatty acid desaturases from Aspergillus nidulans (2007), J. Biol. Chem., 282, 26666-26674.
Organisms: Aspergillus nidulans, Aspergillus nidulans FGSC A4
Natural substrates and products: oleoyl-CoA + reduced acceptor + O2 -> 9,12-octadecadienoyl-CoA + acceptor + 2 H2O [Aspergillus nidulans, Aspergillus nidulans FGSC A4]
Substrates and products: 5,8,11,14-eicosatetraenoyl-CoA + reduced acceptor + O2 -> 5,8,11,14,17-eicosadecapentaenoyl-CoA + acceptor + H2O [Aspergillus nidulans, Aspergillus nidulans FGSC A4]; 6,9,12-octadecatrienoyl-CoA + reduced acceptor + O2 -> 6,9,12,15-octadecatetraenoyl-CoA + acceptor + H2O [Aspergillus nidulans, Aspergillus nidulans FGSC A4]; 9,12-octadecadienoyl-CoA + reduced acceptor + O2 -> 9,12,15-octadecatrienoyl-CoA + acceptor + H2O (high activity) [Aspergillus nidulans, Aspergillus nidulans FGSC A4]; 9-hexadecenoyl-CoA + reduced acceptor + O2 -> 9,12-hexadecadienoyl-CoA + acceptor + H2O (low activity) [Aspergillus nidulans]; 9-octadecenoyl-CoA + reduced acceptor + O2 -> 9,12-octadecadienoyl-CoA + acceptor + H2O [Aspergillus nidulans]; acyl-CoA + reduced acceptor + O2 -> DELTA12-acyl-CoA + acceptor + H2O [Aspergillus nidulans]; one of two membrane-bound fatty acid desaturases occurring in Aspergillus nidulans, a processive bifunctional oleoyl-DELTA12/linoleoyl-DELTA3 desaturase, substrate specificity of the recombinant enzyme, overview [Aspergillus nidulans, Aspergillus nidulans FGSC A4]; one of two membrane-bound fatty acid desaturases occurring in Aspergillus nidulans, a strictly monofunctional oleoyl-DELTA12 desaturase, substrate specificity of the recombinant enzyme, overview [Aspergillus nidulans, Aspergillus nidulans FGSC A4]
Localisation: membrane [Aspergillus nidulans]
Variants: the seed oil fatty acid composition of Arabidopsis plants expressing An1 is altered, overview [Aspergillus nidulans]
Cloning: gene An1, DNA and amino acid sequence determination and analysis, functional expression in Arabidopsis thaliana [Aspergillus nidulans]; gene An2, DNA and amino acid sequence determination and analysis, functional expression in Arabidopsis thaliana [Aspergillus nidulans]

Kargiotidou, A.; Deli, D.; Galanopoulou, D.; Tsaftaris, A.; Farmaki, T. Low temperature and light regulate delta 12 fatty acid desaturases (FAD2) at a transcriptional level in cotton (Gossypium hirsutum) (2008), J. Exp. Bot., 59, 2043-2056.
Organisms: Gossypium hirsutum
Substrates and products: oleic acid + reduced acceptor + O2 -> linoleic acid + acceptor + H2O
Expression: down-regulated (the induction of FAD2 is inhibited by incubation at 10°C under dark conditions but appears unaffected by light intensity); induction of FAD2 expression following a 24 h incubation at 10°C is light dependent, no difference in FAD2 expression is found in plants grown between 32°C and 20°C; up-regulated (mRNA accumulation shows a periodic behaviour, decreasing to the 22°C levels following a 48 h incubation and re-establishing ist 24 h induction after 96 h)
Source tissue: cotyledon (very low expression level in roots); leaf (very low expression level in new leaves); root

Yin, D.; Cui, D.; Jia, B. Construction of a high-efficient expression vector of Delta12 fatty acid desaturase in peanut and its prokaryotical expression (2007), J. Genet. Genomics, 34, 81-88.
Organisms: Arachis hypogaea
Natural substrates and products: oleoyl-CoA + reduced acceptor + O2 -> 9,12-octadecadienoyl-CoA + acceptor + 2 H2O
Subunits: x * 43000, recombinant enzyme, SDS-PAGE
Molecular weight: 43000 Da (x * 43000, recombinant enzyme, SDS-PAGE)
Temperature optimum: 20 °C (assay at)
Cloning: DNA and amino acid sequence determination and analysis, high level expression in Escherichia coli strains JM109 and BL21(DE3)
Purification: soluble recombinant enzyme from Escherichia coli strains JM109 and BL21(DE3)

Meesapyodsuk, D.; Qiu, X. An oleate hydroxylase from the fungus Claviceps purpurea: cloning, functional analysis, and expression in Arabidopsis (2008), Plant Physiol., 147, 1325-1333.
Organisms: Claviceps purpurea
Substrates and products: oleic acid + reduced acceptor + O2 -> linoleic acid + acceptor + H2O; palmitoleic acid + reduced acceptor + O2 -> (9Z,12Z)-hexadeca-9,12-dienoic acid + acceptor + H2O
Source tissue: sclerotium
Cloning: expressed in Saccharomyces cerevisiae and in Arabidopsis thaliana

Oura, T.; Kajiwara, S. Substrate specificity and regioselectivity of DELTA12 and omega3 fatty acid desaturases from Saccharomyces kluyveri (2008), Biosci. Biotechnol. Biochem., 72, 3174-3179.
Organisms: Lachancea kluyveri
Cloning: expressed in Saccharomyces cerevisiae strain IFO10150

Zhou, X.R.; Horne, I.; Damcevski, K.; Haritos, V.; Green, A.; Singh, S. Isolation and functional characterization of two independently-evolved fatty acid DELTA12-desaturase genes from insects (2008), Insect Mol. Biol., 17, 667-676.
Organisms: Acheta domesticus
Substrates and products: oleic acid + reduced acceptor + O2 -> linoleic acid + acceptor + H2O
Cloning: expressed in Saccharomyces cerevisiae

Sakuradani, E.; Abe, T.; Matsumura, K.; Tomi, A.; Shimizu, S. Identification of mutation sites on DELTA12 desaturase genes from Mortierella alpina 1S-4 mutants (2009), J. Biosci. Bioeng., 107, 99-101.
Organisms: Mortierella alpina, Mortierella alpina 1S-4
Substrates and products: oleic acid + reduced acceptor + O2 -> linoleic acid + acceptor + H2O [Mortierella alpina, Mortierella alpina 1S-4]
Variants: the DELTA12 desaturase-defective mutant, Mut48, derived from Mortierella alpina 1S-4 produces several fatty acids of the n-9 family such as 6,9-octadecadienoic acid (18:2n-9), 8,11-eicosadienoic acid (20:2n-9), and mead acid. The mutants SR88 and TM912 exhibit a complete DELTA12 desaturation deficiency with no arachidonic acid accumulation [Mortierella alpina]

Zhang, D.; Pirtle, I.L.; Park, S.J.; Nampaisansuk, M.; Neogi, P.; Wanjie, S.W.; Pirtle, R.M.; Chapman, K.D. Identification and expression of a new delta-12 fatty acid desaturase (FAD2-4) gene in upland cotton and its functional expression in yeast and Arabidopsis thaliana plants (2009), Plant Physiol. Biochem., 47, 462-471.
Organisms: Gossypium hirsutum
Substrates and products: oleic acid + reduced acceptor + O2 -> linoleic acid + acceptor + H2O
Localisation: chloroplast (endomembrane network-like distribution around chloroplasts); cytoplasm
Source tissue: cotton fiber; flower bud; hypocotyl; leaf; root; stem
Cloning: expressed in Saccharomyces cerevisiae and in the Arabidopsis thaliana fad2-1 mutant (knockout mutants lacking the single FAD2 gene)

Chen, Q.; Liu, Q.; Wu, Z.; Wang, Z.; Gou, K. Generation of fad2 transgenic mice that produce omega-6 fatty acids (2009), Sci. China C Life Sci., 52, 1048-1054.
Organisms: Gossypium hirsutum
Substrates and products: oleic acid + reduced acceptor + O2 -> linoleic acid + acceptor + H2O (FAD2 introduces a double bond in position DELTA12 in oleic acid (18:1) to form linoleic acid (18:2 n-6))
Cloning: expressed in Mus musculus strains C57BL/6 and DBA/2

Yazawa, H.; Iwahashi, H.; Kamisaka, Y.; Kimura, K.; Uemura, H. Production of polyunsaturated fatty acids in yeast Saccharomyces cerevisiae and its relation to alkaline pH tolerance (2009), Yeast, 26, 167-184.
Organisms: Kluyveromyces lactis
Substrates and products: oleic acid + reduced acceptor + O2 -> linoleic acid + acceptor + H2O
Cloning: expressed in Saccharomyces cerevisiae

Amiri, R.M.; Yureva, N.O.; Shimshilashvili, K.R.; Goldenkova-Pavlova, I.V.; Pchelkin, V.P.; Kuznitsova, E.I.; Tsydendambaev, V.D.; Trunova, T.I.; Los, D.A.; Jouzani, G.S.; Nosov, A.M. Expression of acyl-lipid Delta12-desaturase gene in prokaryotic and eukaryotic cells and its effect on cold stress tolerance of potato (2010), J. Integr. Plant Biol., 52, 289-297.
Organisms: Synechocystis sp.
Natural substrates and products: 1-oleoyl-2-acyl-[glycerolipid] + reduced ferredoxin [iron-sulfur] cluster + O2 + H+ -> 1-linoleoyl-2-acyl-[glycerolipid] + oxidized ferredoxin [iron-sulfur] cluster + H2O
Cofactors: Ferredoxin
Function: expression profile of desA gene from Synechocystis sp. PCC6803 and its effect on cell membrane lipid composition and cold tolerance in prokaryotic, Escherichia coli and eukaryotic, Solanum tuberosum cells, overview
Variants: construction of a hybrid of desA and reporter gene encoding thermostable lichenase, licBM3. The desaturase can enhance tolerance to cold stress in potato, and desaturase and lichenase retain their functionality in the structure of the hybrid protein where the enzymatic activity of target gene product is higher than in the case of reporter lichenase gene absence in the construction, phenotypes, overview
Subunits: x * 40500, DesA, SDS-PAGE, x * 66000, about, recombinant DesA-LicBM3 hybrid protein, SDS-PAGE; x * 66000, DesA As hybrid with lichenase LicBM3, SDS-PAGE
Molecular weight: 40500 Da (x * 40500, DesA, SDS-PAGE, x * 66000, about, recombinant DesA-LicBM3 hybrid protein, SDS-PAGE); 66000 Da (x * 40500, DesA, SDS-PAGE, x * 66000, about, recombinant DesA-LicBM3 hybrid protein, SDS-PAGE); 66000 Da (x * 66000, DesA As hybrid with lichenase LicBM3, SDS-PAGE)
Cloning: expressed in Escherichia coli strains XL1Blue and BL21 and Solanum tuberosum cells; gene desA, recombinant expression of the desA-licBM3 hybrid in transgenic Escherichia coli strains XL1Blue and BL21 and Solanum tuberosum plants

Ruenwai, R.; Cheevadhanarak, S.; Rachdawong, S.; Tanticharoen, M.; Laoteng, K. Oxygen-induced expression of DELTA6-, DELTA9- and DELTA12-desaturase genes modulates fatty acid composition in Mucor rouxii (2010), Appl. Microbiol. Biotechnol., 86, 327-334.
Organisms: Amylomyces rouxii
Function: shifting of the Mucor rouxii culture from anaerobic to aerobic conditions results in an increase of biomass and total fatty acid content. In addition, the levels of unsaturated fatty acids are enhanced accompanied by a decrease in the levels of medium- and long-chain saturated fatty acids, levels of expressions of the DELTA9-, DELTA12- and DELTA6-desaturases genes are coordinately upregulated after the shift, overview
Expression: up-regulated (shifting of the Mucor rouxii culture from anaerobic to aerobic conditions upregulates levels of expressions of the DELTA9-, DELTA12- and DELTA6-desaturases genes, overview. The transcriptional response is rapid and transient, with the maximal mRNA levels between 0.5 h and 1.0 h after the shift)

Enzyme: EC 1.14.19.6: acyl-CoA (9+3)-desaturase.
Synonyms: acyl-CoA (9+3)-desaturase, acyl-lipid DELTA12-desaturase, D12Des, delta 12 fatty acid desaturases, delta-12 fatty acid desaturase, DELTA12 acyl-lipid desaturase, DELTA12 desaturase, DELTA12 FAD, DELTA12 fatty acid desaturase, DELTA12 oleate hydroxylase, DELTA12(omega6)-desaturase, DELTA12-acyl-lipid desaturase, DELTA12-desaturase, DELTA12-desaturase system, DELTA12-FAD, DELTA12-fatty acid desaturase, DELTA12-fatty acyl-CoA desaturase, DELTA12des, DELTA12DS, Des12, DesA, FAD2, FAD2A, FAH, FAT-2, fatty acid desaturase-2, Fm2, KlFAD2, Le-FAD2, LKFAD15, oleoyl coenzyme A desaturase, oleoyl-CoA DELTA12 desaturase, oleoyl-DELTA12 desaturase, oleoyl-DELTA12/linoleoyl-DELTA3 desaturase, PtFAD2, PtFAD6
MetaCyc pathways: linoleate biosynthesis II (animals); sorgoleone biosynthesis
BRENDA pathways: arachidonate biosynthesis
Jurenka 1997, Protein: female moth
Sakuradani 1999, Protein: Q9Y8H5 (1S-4) [Mortierella alpina, Mortierella alpina 1S-4]
Sakuradani 1999, Names used: DELTA12-fatty acid desaturase [Mortierella alpina]
Lomascolo 1996, Protein: CBS 1807 [Lipomyces starkeyi, Lipomyces starkeyi CBS 1807]
Lomascolo 1996, Names used: DELTA12-desaturase system (enzymatic complex) [Lipomyces starkeyi]
Sakamoto 2002, Protein: wild-type and 12 fatty acid desaturase mutant strains
Domergue 2003, Protein: PtFAD2; PtFAD6
Domergue 2003, Names used: DELTA12(omega6)-desaturase; DELTA12-fatty acyl-CoA desaturase; oleoyl coenzyme A desaturase; oleoyl-CoA DELTA12 desaturase; PtFAD2; PtFAD6
Saeki 2004, Protein: FAD2 (Q8H943) (functional expression of a DELTA12 fatty acid desaturase gene from Spinacia oleracea in transgenic Sus scrofa)
Zhang 2007, Protein: A2A1C4 (A2A1C4: TD822-2; A2A1C4: gene Cop-odeA) [Coprinopsis cinerea]; A2A1C4 (gene Cop-odeA) [Coprinopsis cinerea TD#822-2]; A2A1C4 (TD822-2) [Coprinopsis cinerea TD822-2]
Zhang 2007, Names used: DELTA12DS (bifunctional enzyme with strong DELTA12 and low DELTA15 desaturase activities) [Coprinopsis cinerea]
Sakai 2005, Protein: Le-FAD2 (Q65YX3)
Sakai 2005, Names used: Le-FAD2
Damude 2006, Protein: Q27ZJ7
Damude 2006, Names used: Fm2
Li 2006, Protein: P59668
Kainou 2006, Names used: KlFAD2 [Kluyveromyces lactis]
Cipak 2008, Names used: DELTA12 desaturase
Niu 2007, Protein: A5J295 (gene Ssd12)
Niu 2007, Names used: DELTA12-FAD; DELTA12-fatty acid desaturase
Hoffmann 2007, Protein: ANIA_07204 (Q5AWX6), Q5BEJ3 (ANIA_07204 (Q5AWX6): gene An1; Q5BEJ3: gene An2) [Aspergillus nidulans, Aspergillus nidulans FGSC A4]
Hoffmann 2007, Names used: oleoyl-DELTA12 desaturase [Aspergillus nidulans]; oleoyl-DELTA12/linoleoyl-DELTA3 desaturase [Aspergillus nidulans]
Kargiotidou 2008, Protein: LOC107924178 (Q8W2B9) (cultivar Acala SJ2)
Kargiotidou 2008, Names used: delta 12 fatty acid desaturases
Yin 2007, Names used: DELTA12 fatty acid desaturase
Meesapyodsuk 2008, Names used: DELTA12 oleate hydroxylase (shows DELTA12 desaturase activities on 16C and 18C monounsaturated fatty acids); FAH
Oura 2008, Names used: DELTA12 fatty acid desaturase
Zhou 2008, Protein: D12Des (B7SB91)
Zhou 2008, Names used: D12Des; DELTA12-desaturase
Sakuradani 2009, Protein: Q9Y8H5 [Mortierella alpina, Mortierella alpina 1S-4]
Sakuradani 2009, Names used: DELTA12 desaturase [Mortierella alpina]
Zhang 2009, Protein: B0FYE4 (cultivar Acala SJ-2)
Zhang 2009, Names used: delta-12 fatty acid desaturase
Chen 2009, Names used: fatty acid desaturase-2
Yazawa 2009, Names used: DELTA12 fatty acid desaturase
Amiri 2010, Protein: desA (P20388) (gene desA)
Amiri 2010, Names used: acyl-lipid DELTA12-desaturase; DesA